Organism: Homo sapiens
Source: DEPOD

Protein substrates and sites (28):
- BAD (BCL2 associated agonist of cell death): Ser-75, Ser-99 in Q92934; Thr-117 in Q61337 RSRHSsYPAGT, RGRSRsAPPNL, SYPAGtEEDEG (in vitro and in vivo); PMID 10195903, 22820750
- CANX (calnexin): (in vivo); PMID 20700529
- CRYAA (crystallin alpha A): (in vitro); PMID 2548498
- CSNK1E (casein kinase 1 epsilon): (in vitro); PMID 9430669
- DNM1 (dynamin 1): Ser-778 RSPTSsPTPQR (in vitro); PMID 8052858, 20496096
- DNM1L (dynamin 1L): Ser-637 VARKLsAREQR (in vivo); PMID 18838687, 17721437
- DNM2 (dynamin 2): Ser-764 NTSSHsPTPQR (in vitro and in vivo); PMID 20496096
- ELK1 (ETS transcription factor ELK1): Ser-383 FWSTLsPIAPR (in vitro); PMID 10329725
- FLNA (filamin A): Ser-2152 RRRAPsVANVG (in vitro and in vivo); PMID 16442073
- GAD1 (glutamate decarboxylase 1): Thr-91 ARFRRtETDFS (in vitro); PMID 7896780, 15147202
- GAD2 (glutamate decarboxylase 2): (in vitro); PMID 15147202
- GSK3B (glycogen synthase kinase 3 beta): Ser-9 RPRTTsFAESC (in vitro); PMID 19659461
- HSPB1 (heat shock protein family B (small) member 1): (in vitro); PMID 7510704
- JUN (Jun proto-oncogene, AP-1 transcription factor subunit): Ser-243 ETPPLsPIDME (in vitro); PMID 17215518
- KSR2 (kinase suppressor of ras 2): Ser-198, Thr-291, Ser-314 THLSQsPRVQT, LKPPGtPPPSS, LHRSKsHEFQL (in vivo); PMID 19560418
- LASP1 (LIM and SH3 protein 1): Ser-146 PERRDsQDGSS (in vitro and in vivo); PMID 22665060
- MAPT (microtubule associated protein tau): Ser-199, Ser-202, Thr-205, Thr-212, Ser-214, Ser-235, Ser-262, Ser-396, Ser-404, Ser-409 in Isoform Tau-F (Tau-4) RSGYSsPGSPG, YSSPGsPGTPG, PGSPGtPGSRS, GSRSRtPSLPT, RSRTPsLPTPP, RTPPKsPSSAK, KSKIGsTENLK, EIVYKsPVVSG, VSGDTsPRHLS, SPRHLsNVSST (in vitro); PMID 16262633, 15959850, 9660947
- NEFH (neurofilament heavy chain): (in vitro); PMID 20031277
- NFATC2 (nuclear factor of activated T cells 2): five serines of Ser-168, Ser-171, Ser-172, Ser-174, Ser-175, Ser-177, and Ser-180; Ser-213, Ser-217, Ser-221, Ser-268, Ser-274, Ser-276, Ser-280, Ser-326 in isoform C (in vitro and in vivo); PMID 9660947, 11030334
- NFKBIA (NFKB inhibitor alpha): Ser-32 DDRHDsGLDSM (in vitro); PMID 10973957
- PPP1R1A (protein phosphatase 1 regulatory inhibitor subunit 1A): Ser-67 STLSMsPRQRK (in vitro and in vivo); PMID 11278334
- PPP1R1B (protein phosphatase 1 regulatory inhibitor subunit 1B): Thr-34 RRRRPtPAMLF (in vitro); PMID 12065642, 10217279
- PRKAR2A (protein kinase cAMP-dependent type II regulatory subunit alpha): (in vitro); PMID 9660947
- RCAN1 (regulator of calcineurin 1): Ser-108 KQFLIsPPASP (in vitro); PMID 12063245
- SLC10A1 (solute carrier family 10 member 1): (in vitro); PMID 12065290
- SSH1 (slingshot protein phosphatase 1): (in vitro); PMID 15671020
- TFEB (transcription factor EB): Ser-142, Ser211 NSAPNsPMAML; GVTSSsCPADL (in vitro and in vivo); PMID 25720963
- VASP (vasodilator stimulated phosphoprotein): (in vitro); PMID 7656973

Phosphatase: PPP3CA (protein phosphatase 3 catalytic subunit alpha)
